Relations of Homo sapiens NLRC4 in Comparative Toxicogenomics Database, through Pathway Commons
Pathway Commons computed the links between genes from records about chemicals. Many just mean that two genes share a chemical or a treatment in the cited papers.

NLRC4 has its expression controlled by TGFB1 [PMID 30165855].
NLRC4 is affected by 17beta-estradiol [PMID 30165855]; Aflatoxin B2 alpha [PMID 30157460]; Arsenic [PMID 25304211]; Arsenic Trioxide [PMID 35226250]; CGP 52608 [PMID 28238834]; Copper [PMID 20971185]; FREE Fe [PMID 20368581]; Iron [PMID 20368581]; S-(1,2-dichlorovinyl)-L-cysteine [PMID 35811015]; Silver [PMID 22342292]; acrylamide [PMID 32763439]; aflatoxin B1 [PMID 27153756]; all-trans-retinoic acid [PMID 33167477]; aristolochic acid A [PMID 33212167]; benzo[a]pyrene [PMID 30157460]; benzo[e]pyrene [PMID 30157460]; bisphenol A [PMID 31601247]; cadmium selenide [PMID 22342292]; cisplatin [PMID 27392435]; cyclosporin A [PMID 25562108]; fullerene [PMID 22342292]; lipopolysaccharide [PMID 35811015]; methapyrilene [PMID 30157460]; nickel atom [PMID 23195993, 25583101]; sodium arsenite [PMID 31233874, 34032870].
NLRC4 is affected by succimer [PMID 26378955]; titanium dioxide [PMID 22342292].
NLRC4 is in a complex with RORA.